Type: synthetic organic, approved drug

Targets:
1. α2A-adrenoceptor [ADRA2A] (agonist; pIC50 9.3; human; PMID 36101495)
2. α2A-adrenoceptor [ADRA2A] (agonist, partial agonist; pKi 7.6-9.6; human; PMID 9824686, 9605427, 9760042, 9227000, 36101495)
3. α2B-adrenoceptor [ADRA2B] (agonist, full agonist; pKi 7.5-9.7; human; PMID 9824686, 9605427, 9760042, 9227000, 36101495)
4. α2B-adrenoceptor [ADRA2B] (agonist, full agonist; pIC50 10.9; human; PMID 36101495)
5. α2C-adrenoceptor [ADRA2C] (agonist; pIC50 9.2; human; PMID 36101495)
6. α2C-adrenoceptor [ADRA2C] (agonist; pKi 7.0-9.3; human; PMID 9824686, 9605427, 9760042, 36101495)

Ligand: dexmedetomidine